The signaling pathway by which the neogenin ligand RGMc enhances follicular development
Role of RGMc as a Neogenin Ligand in Follicular Development in the Ovary. Yu Jin Kim, et al. Biomedicines. 2021 Mar;9(3):280. PMC7999520, F8

Schematic illustration of the signaling pathway by which the neogenin ligand RGMc enhances follicular development.

Candidate Homo sapiens genes, from OCR of the figure and alias matching: OXTR, TBXA2R, MT-CO2, MT-CO1, HPGDS, NANOG, EDN2, ADRA1D
